abamectin
Frankliniella occidentalis, Comparative Toxicogenomics Database, MeSH C048324

Effects on cell and tissue processes:
- abamectin results in increased negative regulation of P-type sodium:potassium-exchanging transporter activity, in Tissues (PMID 31784922)
